Latrophilin-2 (gene LPHN2, UniProt O97817, BMDBP02038)

Organism: Bos taurus
Type: enzyme
General function: Involved in G-protein coupled receptor activity
Specific function: Calcium-independent receptor of low affinity for alpha- latrotoxin, an excitatory neurotoxin present in black widow spider venom which triggers massive exocytosis from neurons and neuroendocrine cells. Receptor propably implicated in the regulation of exocytosis

Associated metabolites:
Sucrose